Kynurenine/alpha-aminoadipate aminotransferase, mitochondrial (gene AADAT, UniProt Q8N5Z0, HMDBP00378, locus 4q33); also called 2-aminoadipate aminotransferase, 2-aminoadipate transaminase, AadAT, Alpha-aminoadipate aminotransferase, KAT/AadAT, Kynurenine aminotransferase II, Kynurenine--oxoglutarate aminotransferase II, Kynurenine--oxoglutarate transaminase II, Kynurenine--oxoglutarate transaminase 2

Organism: Homo sapiens
Type: enzyme
EC: 2.6.1.39, 2.6.1.4, 2.6.1.63, 2.6.1.7, 2.6.1.73
Location: Mitochondrion (Potential)
General function: Involved in transferase activity, transferring nitrogenous groups
Specific function: Transaminase with broad substrate specificity. Has transaminase activity towards aminoadipate, kynurenine, methionine and glutamate. Shows activity also towards tryptophan, aspartate and hydroxykynurenine. Accepts a variety of oxo-acids as amino-group acceptors, with a preference for 2-oxoglutarate, 2-oxocaproic acid, phenylpyruvate and alpha-oxo-gamma-methiol butyric acid. Can also use glyoxylate as amino-group acceptor (in vitro).
Domains: Aminotran_1_2 (PF00155)

Reactions
reaction R01956 (experimental data)
reaction R01939 (experimental data)
L-3-Hydroxykynurenine + Oxoglutaric acid = 4-(2-Amino-3-hydroxyphenyl)-2,4-dioxobutanoic acid + Glutamic acid (experimental data; R04171)

Associated metabolites
Pyridoxal 5'-phosphate; L-Kynurenine; L-Glutamic acid (PMID 17139284, 17016423, 12850557); Oxoglutaric acid; 4-(2-Aminophenyl)-2,4-dioxobutanoic acid; Aminoadipic acid; Oxoadipic acid; L-3-Hydroxykynurenine; 4-(2-Amino-3-hydroxyphenyl)-2,4-dioxobutanoic acid

Pathways
2-aminoadipic 2-oxoadipic aciduria (SMP00719); 2-Oxocarboxylic acid metabolism (map01210); Glutaric Aciduria Type I (SMP00186); Hyperlysinemia I, Familial (SMP00527); Hyperlysinemia II or Saccharopinuria (SMP00528); L-lysine degradation via saccharopine pathway; Lysine biosynthesis (map00300); Lysine degradation (map00310); Lysine degradation (map00310); Pyridoxine dependency with seizures (SMP00571); Saccharopinuria/Hyperlysinemia II (SMP00239); Tryptophan metabolism (map00380); Tryptophan metabolism (map00380)

Gene Ontology
Biological process: tryptophan catabolic process; 2-oxoglutarate metabolic process; biosynthetic process; glutamate metabolic process; L-lysine catabolic process to acetyl-CoA via saccharopine; lysine catabolic process; tryptophan catabolic process to kynurenine
Cellular component: mitochondrial matrix
Function: binding; catalytic activity; transferase activity; transferase activity, transferring nitrogenous groups; cofactor binding; pyridoxal phosphate binding
Molecular function: 2-aminoadipate transaminase activity; kynurenine-oxoglutarate transaminase activity; pyridoxal phosphate binding
Process: metabolic process; biosynthetic process

References
PMID 14702039, PMID 15489334, PMID 12126930, PMID 18620547, PMID 18056995, PMID 18056996